IL20RA
Type: protein
Organism: Homo sapiens
Identifier: Q9UHF4
Protein name: Interleukin-20 receptor subunit alpha

Curated causal relations that act on it:
IL19 (Interleukin-19) up-regulates IL20RA by binding.
  Evidence (PMID 11564763; Homo sapiens, melanoma cell): Il-19 signals only through the type i il-20r complex.

IL26 (Interleukin-26) up-regulates IL20RA by binding.
  Evidence (PMID 17208301; Homo sapiens, skin): The mrna expression level of il10, il19, il20, il22, il24, il26, il28b, il29 and their receptors il10ra, il10rb, il20ra, il20rb, il22ra1, il22ra2, il28ra was compared in skin biopsies of children and adults and in childrens' skin cells by quantitative real-time pcr (qrt-pcr).